Pathway figure: Possible approaches for targeting GM-CSF+ Th cells
Paper: GM-CSF+ Th: a central player in autoimmunity. Sha-Sha Fan, et al. Theranostics. 2025;15(18). PMC12486991, F6
Automatic matches of the figure's words to Homo sapiens gene names (unchecked): TH, REL, NLRP3

Caption: Possible approaches for targeting GM-CSF+ Th cells. This figure outlines a three-stage framework for therapeutically targeting the GM-CSF⁺ Th cell pathway, from initial development to final effector function. Stage 1 (Induction & Differentiation): This stage can be targeted by blocking the initial cytokine signals (e.g., IL-2, IL-7, IL-15) that drive the differentiation of naive T cells into the GM-CSF⁺ lineage. Stage 2 (Amplification & Stabilization): Intervention at this stage focuses on disrupting the transcriptional machinery and autocrine feedback loops (e.g., NLRP3/IL-1β) that reinforce and stabilize the pathogenic cell state. Stage 3 (Effector Function & Tissue Damage): The final stage offers therapeutic opportunities to neutralize the key effector molecule, GM-CSF (e.g., with Otilimab), or its receptor (e.g., with Mavrilimumab), thereby preventing the activation of myeloid cells and subsequent inflammatory tissue damage. Created in BioRender. Meng, X. (2025) https://BioRender.com/o6m32us
